EC 1.8.1.7: glutathione-disulfide reductase (BRENDA) (part 16 of 17)
Reaction: 2 glutathione +

Renaturation:
- refolding after treatment with 6 M urea, recovering of full activity; Saccharomyces cerevisiae [Colman 1971]

Application:
- medicine (antimalarial dual drugs based on potent inhibitors of glutathione reductase from Plasmodium falciparum); Plasmodium falciparum [Friebolin 2008]
- medicine (mimicking of favism by inhibiting the enzyme with specific inhibitors to protect against malaria); Homo sapiens [Krauth-Siegel 1989]
- medicine (potential target for chemotherapy); Plasmodium falciparum, Moniezia expansa [Krauth-Siegel 1996, McCallum 1995]
- medicine (potential target of antimalarial and cytostatic agents); Homo sapiens [Nordhoff 1997, Krauth-Siegel 1989]
- pharmacology (enzyme is a target for enzyme inhibitor and antimalarial drug development); Plasmodium falciparum [Sarma 2003]

Names used:
- At3g54660 (locus name); Arabidopsis thaliana [Ding 2016]
- EC 1.6.4.2 (formerly); Homo sapiens, Pisum sativum, Triticum aestivum, Ipomoea batatas, Oryza sativa, Pteris vittata, Pteris ensiformis, Bos taurus, Saccharomyces cerevisiae, Vigna radiata var. radiata, Beta vulgaris, Spinacia oleracea, Zea mays, Nicotiana tabacum, Glycine max, Arachis hypogaea, Cucumis sativus, Cucumis melo, Cajanus cajan, Citrullus lanatus, Acorus calamus, Citrus trifoliata [Rachdan 2005, Romero-Puertas 2006, Yannarelli 2007, Sentuerk 2009, Chen 2009, Senturk 2008, Hong 2009, Kertulis-Tartar 2009, Tandogan 2010b, Liu 2009, Tandogan 2011, Kim 2012, Gill 2013]
- GLR; Kluyveromyces lactis [Tarrio 2008, Garcia-Leiro 2010]
- glutahione reductase; Bos taurus [Erat 2003]
- glutathione disulfide reductase; Plasmodium falciparum [Krauth-Siegel 1996]
- glutathione reductase; Oryza sativa, Gallus gallus, Saccharomyces cerevisiae, Homo sapiens, Escherichia coli, Rattus norvegicus, Plasmodium falciparum, Physarum polycephalum, Mus musculus, Bos taurus, Oryctolagus cuniculus, Ovis aries, Equus caballus, Pisum sativum, Vigna unguiculata, Xanthomonas campestris, Schizosaccharomyces pombe, Trachemys scripta, Triticum aestivum, Zea mays, Hordeum vulgare, Spinacia oleracea, Riccia fluitans, Kluyveromyces lactis, Ipomoea batatas, Cyprinus carpio, Sulfitobacter sp., Colwellia sp., Pibocella sp., Amphiprora kufferathii, Nicotiana tabacum, Pteris vittata, Pteris ensiformis, Arabidopsis thaliana, Phaeodactylum tricornutum, Chlorocebus aethiops, Streptococcus thermophilus, Planiliza haematocheilus, Sphingomonas sp., Neospora caninum, Psychrobacter sp. ANT206, Populus trichocarpa [Tsai 2005, Erat 2005a, Landino 2004, Bjoerkhem-Bergman 2002, Williams 2004, Knapp 2004, Fujii 2002, Savvides 2002, Erat 2005b, Minami 2003, Sarma 2003, Dringen 2002, Chew 2003, Nagaoka 2004, Contour-Ansel 2006, Loprasert 2005, Rice 2005, Pivetta 2006, Rachdan 2005, Erat 2006, Erat 2007, Witte 2005, Sahoo 2006, Bauer 2006, Deponte 2005]
- glutathione reductase; further papers [Willmore 2007, Romero-Puertas 2006, Yannarelli 2007, Yang 2006, Hu 2007, Yan 2007, Bishop 2007, Scott 2008, Prasad 2008, Friebolin 2008, Bashir 2007, Gunaratnam 2008, Arning 2008, Erat 2008, Burritt 2008, Sentuerk 2008, Sentuerk 2009, Cardoso 2008, Tarrio 2008, Chen 2009, Senturk 2008, Senturk 2009, Iribarne 2009, Hong 2009, Abd Ellah 2008]
- glutathione reductase; further papers [Franco 2008, Rousar 2010, Hünken 2008, Ding 2009, Kertulis-Tartar 2009, Marty 2009, Tandogan 2010a, Arias 2010, Zhao 2009a, Grellier 2010, Li 2010, Zhao 2009b, Tandogan 2010b, Liu 2009, Can 2010, Gonul Baltaci 2018, Horn 2018, Gholampour-Faroji 2019, Harasgama 2020, VuThi 2019, Venancio-Brochi 2021, Wang 2020, Dalmizrak 2018, Hoffmann 2017, Liu 2020]
- glutathione reductase 3; Oryza sativa [Wu 2013]
- glutathione reductase Glr1; Saccharomyces cerevisiae [Yu 2007]
- glutathione: NADP(+) oxidoreductase; Homo sapiens, Rattus norvegicus [Erat 2006, Erat 2007]
- glutathione: NADP+ oxidoreductase; Homo sapiens, Setaria cervi [Sentuerk 2008, Arora 2013]
- glutathione:NADP+ oxidoreductase; Spinacia oleracea, Phaeodactylum tricornutum, Homo sapiens [Erat 2008, Arias 2010, Karaman 2012]
- Gor; Xanthomonas campestris [Loprasert 2005]
- GR; Picea rubens, Chlamydomonas reinhardtii, Homo sapiens, Anabaena sp., Bos taurus, Cyberlindnera mrakii, Triticum turgidum subsp. durum, Triticum aestivum, Euglena gracilis, Oryza sativa, Saccharomyces cerevisiae, Escherichia coli, Rattus norvegicus, Plasmodium falciparum, Physarum polycephalum, Mus musculus, Oryctolagus cuniculus, Ovis aries, Equus caballus, Pisum sativum, Vigna unguiculata, Riccia fluitans, Neospora caninum [Hausladen 1994, Serrano 1993, Nordhoff 1997, Jiang 1999, Francescutti 1996, Iio 1993, Miki 1996, De Lamotte 2000, Lascano 2001, Stoll 1997, Montrichard 1999, Tsai 2005, Landino 2004, Bjoerkhem-Bergman 2002, Knapp 2004, Fujii 2002, Savvides 2002, Erat 2005b, Minami 2003, Sarma 2003, Dringen 2002, Chew 2003, Erat 2003, Nagaoka 2004, Contour-Ansel 2006]
- GR; further papers [Rice 2005, Pivetta 2006, Rachdan 2005, Erat 2006, Erat 2007, Witte 2005, Bauer 2006, Deponte 2005, Romero-Puertas 2006, Yannarelli 2007, Yang 2006, Hu 2007, Burritt 2008, Venancio-Brochi 2021]
- GR1; Arabidopsis thaliana [Mhamdi 2010]
- GR1 (chloroplastic isoform); Oryza sativa [Hong 2009]
- GR1 (cytosolic isoform, about 65% of the total glutathione reductase activity is attributed to isoform GR1); Arabidopsis thaliana [Marty 2009]
- GR2; Arabidopsis thaliana [Garnik 2016, Ding 2016]
- GR2 (cytosolic isoform); Oryza sativa [Hong 2009]
- GR2 (isoform dual-targeted to chloroplasts and mitochondria, about 35% of the total glutathione reductase activity is attributed to isoform GR2); Arabidopsis thaliana [Marty 2009]
- Gr3 (chloroplastic isoform); Oryza sativa [Hong 2009]
- Gr3 (isoform); Oryza sativa [Wu 2013]
- GRase-1; Phaeodactylum tricornutum [Arias 2010]
- GRd; Homo sapiens [Gunaratnam 2008]
- GSHR; Planiliza haematocheilus [Harasgama 2020]
- Gsr; Mus musculus [Yan 2013, Hoffmann 2017]
- GSR-1; Caenorhabditis elegans [Lueersen 2013]
- HCOI_01258400; Haemonchus contortus [Plancarte 2017]
- hGR; Homo sapiens [Morin 2008]
- HvGR1; Hordeum vulgare [Bashir 2007]
- HvGR2; Hordeum vulgare [Bashir 2007]
- multifunctional thioredoxin-glutathione reductase; Taenia crassiceps [Rendon 2004]
- NADPH-reduced GR; Homo sapiens [Deponte 2005]
- NADPH: oxidized glutathione oxidoreductase; Homo sapiens [Sentuerk 2009]
- NADPH:oxidized glutathione oxidoreductase; Homo sapiens [Senturk 2008]
- NADPH:oxidized-glutathione oxidoreductase; Mus musculus, Homo sapiens, Rattus norvegicus, Bos taurus, Oryctolagus cuniculus, Ovis aries, Equus caballus [Dringen 2002]
- PfGR; Plasmodium falciparum [Morin 2008]
- psgr; Psychrobacter sp. ANT206 [Wang 2020]
- PtGR1.1; Populus trichocarpa [Liu 2020]
- PtGR1.2; Populus trichocarpa [Liu 2020]
- PtGR2; Populus trichocarpa [Liu 2020]
- SpGR; Sphingomonas sp. [VuThi 2019]
- TaGR1; Triticum aestivum [Bashir 2007]
- TaGR2; Triticum aestivum [Bashir 2007]
- TGR; Taenia crassiceps, Schistosoma mansoni, Mus musculus [Rendon 2004, Angelucci 2008, Park 2009, Sharma 2009]
- thioredoxin glutathione reductase; Mus musculus [Park 2009]
- thioredoxin glutathione reductase (chimeric enzyme able to transport reducing equivalents from NADPH to both GSH/GSSG and thioredoxin systems via the fusion of the thioredxin reductase and glutathione reductase domains); Schistosoma mansoni [Angelucci 2008]
- thioredoxin glutathione reductase (multifunctional enzyme involving a fusion of two proteins, glutaredoxin and thioredoxin reductase); Schistosoma mansoni [Sharma 2009]
- thioredoxin/glutathione reductase; Rattus norvegicus [Su 2005]
- TrxR3; Haemonchus contortus [Plancarte 2017]

References:
[Krauth-Siegel 1996] Krauth-Siegel, R.L.; Mueller, J.G.; Lottspeich, F.; Schirmer, R.H. Glutathione reductase and glutamate dehydrogenase of Plasmodium falciparum, the causative agent of tropical malaria (1996), Eur. J. Biochem., 235, 345-350.
[Colman 1971] Colman, R.F. Glutathione reductase (yeast) (1971), Methods Enzymol., 17, 500-503.
[McCallum 1995] McCallum, M.J.; Barrett, J. The purification and properties of glutathione reductase from the cestode Moniezia expansa (1995), Int. J. Biochem. Cell Biol., 27, 393-401.
[Hausladen 1994] Hausladen, A.; Alscher, R.G. Cold-hardiness-specific glutathione reductase isoenzymes in red spruce. Thermal dependence of kinetic parameters and possible regulatory mechanisms (1994), Plant Physiol., 105, 215-223.
[Serrano 1993] Serrano, A.; Llobell, A. Occurrence of two isoforms of glutathione reductase in the green alga Chlamydomonas reinhardtii (1993), Planta, 190, 199-205.
[Nordhoff 1997] Nordhoff, A.; Tziatzios, C.; van den Broek, J.A.; Schott, M.K.; Kalbitzer, H.R.; Becker, K.; Schubert, D.; Schirmer, R.H. Denaturation and reactivation of dimeric human glutathione reductase--an assay for folding inhibitors (1997), Eur. J. Biochem., 245, 273-282.
[Jiang 1999] Jiang, F.; Mannervik, B. Optimized heterologous expression of glutathione reductase from cyanobacterium Anabaena PCC 7120 and characterization of the recombinant protein (1999), Protein Expr. Purif., 15, 92-98.
[Francescutti 1996] Francescutti, D.; Baldwin, J.; Lee, L.; Mutus, B. Peroxynitrite modification of glutathione reductase: modeling studies and kinetic evidence suggest the modification of tyrosines at the glutathione disulfide binding site (1996), Protein Eng., 9, 189-194.
[Iio 1993] Iio, M.; Kawaguchi, H.; Sakota, Y.; Otonari, J.; Nitahara, H. Effects of polyphenols, including flavonoids, on glutathione S-transferase and glutathione reductase (1993), Biosci. Biotechnol. Biochem., 57, 1678-1680.
[Miki 1996] Miki, T.; Tsujimoto, Y.; Miyabe, S.; Sugiyama, K.i.; Izawa, S.; Inoue, Y.; Kimura, A. Oxidative stress response in yeast: purification and characterization of glutathione reductase from Hansenula mrakii (1996), Biosci. Biotechnol. Biochem., 60, 1207-1209.
[De Lamotte 2000] De Lamotte, F.; Vianey-Liaud, N.; Duviau, M.P.; Kobrehel, K. Glutathione reductase in wheat grain. 1. Isolation and characterization (2000), J. Agric. Food Chem., 48, 4978-4983.
[Lascano 2001] Lascano, H.R.; Casano, L.M.; Melchiorre, M.N.; Trippi, V.S. Biochemical and molecular characterisation of wheat chloroplastic glutathione reductase (2001), Biol. Plant., 44, 509-516.
[Krauth-Siegel 1989] Krauth-Siegel, R.L.; Jockers-Scheruebl, M.C.; Becker, K.; Schirmer, R.H. NADPH-dependent disulphide reductases (1989), Biochem. Soc. Trans., 17, 315-317.
[Stoll 1997] Stoll, V.S.; Simpson, S.J.; Krauth-Siegel, R.L.; Walsh, C.T.; Pai, E.F. Glutathione reductase turned into trypanothione reductase: structural analysis of an engineered change in substrate specificity (1997), Biochemistry, 36, 6437-6447.
[Montrichard 1999] Montrichard, F.; Le Guen, F.; Laval-Martin, D.L.; Davioud-Charvet, E. Evidence for the co-existence of glutathione reductase and trypanothione reductase in the non-trypanosomatid Euglenozoa: Euglena gracilis Z (1999), FEBS Lett., 442, 29-33.
[Tsai 2005] Tsai, Y.C.; Hong, C.Y.; Liu, L.F.; Kao, C.H. Expression of ascorbate peroxidase and glutathione reductase in roots of rice seedlings in response to NaCl and H2O2 (2005), J. Plant Physiol., 162, 291-299.
[Erat 2005a] Erat, M.; Demir, H.; Sakiroglu, H. Purification of glutathione reductase from chicken liver and investigation of kinetic properties (2005), Appl. Biochem. Biotechnol., 125, 127-138.
[Landino 2004] Landino, L.M.; Moynihan, K.L.; Todd, J.V.; Kennett, K.L. Modulation of the redox state of tubulin by the glutathione/glutaredoxin reductase system (2004), Biochem. Biophys. Res. Commun., 314, 555-560.
[Bjoerkhem-Bergman 2002] Bjoerkhem-Bergman, L.; Jonsson, K.; Eriksson, L.C.; Olsson, J.M.; Lehmann, S.; Paul, C.; Bjornstedt, M. Drug-resistant human lung cancer cells are more sensitive to selenium cytotoxicity. Effects on thioredoxin reductase and glutathione reductase (2002), Biochem. Pharmacol., 63, 1875-1884.
[Williams 2004] Williams, A.C.; Ford, W.C. Functional significance of the pentose phosphate pathway and glutathione reductase in the antioxidant defenses of human sperm (2004), Biol. Reprod., 71, 1309-1316.
[Knapp 2004] Knapp, K.G.; Swartz, J.R. Cell-free production of active E. coli thioredoxin reductase and glutathione reductase (2004), FEBS Lett., 559, 66-70.
[Fujii 2002] Fujii, T.; Endo, T.; Fujii, J.; Taniguchi, N. Differential expression of glutathione reductase and cytosolic glutathione peroxidase, GPX1, in developing rat lungs and kidneys (2002), Free Radic. Res., 36, 1041-1049.
[Savvides 2002] Savvides, S.N.; Scheiwein, M.; Bohme, C.C.; Arteel, G.E.; Karplus, P.A.; Becker, K.; Schirmer, R.H. Crystal structure of the antioxidant enzyme glutathione reductase inactivated by peroxynitrite (2002), J. Biol. Chem., 277, 2779-2784.
[Su 2005] Su, D.; Novoselov, S.V.; Sun, Q.A.; Moustafa, M.E.; Zhou, Y.; Oko, R.; Hatfield, D.L.; Gladyshev, V.N. Mammalian selenoprotein thioredoxin/glutathione reductase: roles in disulfide bond formation and sperm maturation (2005), J. Biol. Chem., 280, 26491-26498.
[Erat 2005b] Erat, M.; Sakiroglu, H.; Ciftci, M. Effects of some antibiotics on glutathione reductase activities from human erythrocytes in vitro and from rat erythrocytes in vivo (2005), J. Enzyme Inhib. Med. Chem., 20, 69-74.
[Minami 2003] Minami, Y.; Kohama, T.; Sekimoto, Y.J.; Akasaka, K.; Matsubara, H. Isolation and characterization of glutathione reductase from Physarum polycephalum and stage-specific expression of the enzyme in life-cycle stages with different oxidation-reduction levels (2003), J. Eukaryot. Microbiol., 50, 317-323.
[Sarma 2003] Sarma, G.N.; Savvides, S.N.; Becker, K.; Schirmer, M.; Schirmer, R.H.; Karplus, P.A. Glutathione reductase of the malarial parasite Plasmodium falciparum: crystal structure and inhibitor development (2003), J. Mol. Biol., 328, 893-907.
[Dringen 2002] Dringen, R.; Gutterer, J.M. Glutathione reductase from bovine brain (2002), Methods Enzymol., 348, 281-288.
[Rendon 2004] Rendon, J.L.; del Arenal, I.P.; Guevara-Flores, A.; Uribe, A.; Plancarte, A.; Mendoza-Hernandez, G. Purification, characterization and kinetic properties of the multifunctional thioredoxin-glutathione reductase from Taenia crassiceps metacestode (cysticerci) (2004), Mol. Biochem. Parasitol., 133, 61-69.
[Chew 2003] Chew, O.; Rudhe, C.; Glaser, E.; Whelan, J. Characterization of the targeting signal of dual-targeted pea glutathione reductase (2003), Plant Mol. Biol., 53, 341-356.
[Erat 2003] Erat, M.; Sakiroglu, H.; Ciftci, M. Purification and characterization of glutathione reductase from bovine erythrocytes (2003), Prep. Biochem. Biotechnol., 33, 283-300.
[Nagaoka 2004] Nagaoka, Y.; Iuchi, Y.; Ikeda, Y.; Fujii, J. Glutathione reductase is expressed at high levels in pancreatic islet cells (2004), Redox Rep., 9, 321-324.
[Contour-Ansel 2006] Contour-Ansel, D.; Torres-Franklin, M.L.; Cruz DE Carvalho, M.H.; DArcy-Lameta, A.; Zuily-Fodil, Y. Glutathione reductase in leaves of cowpea: cloning of two cDNAs, expression and enzymatic activity under progressive drought stress, desiccation and abscisic acid treatment (2006), Ann. Bot., 98, 1279-1287.
[Loprasert 2005] Loprasert, S.; Whangsuk, W.; Sallabhan, R.; Mongkolsuk, S. The unique glutathione reductase from Xanthomonas campestris: gene expression and enzyme characterization (2005), Biochem. Biophys. Res. Commun., 331, 1324-1330.
[Rice 2005] Rice, K.P.; Penketh, P.G.; Shyam, K.; Sartorelli, A.C. Differential inhibition of cellular glutathione reductase activity by isocyanates generated from the antitumor prodrugs Cloretazine and BCNU (2005), Biochem. Pharmacol., 69, 1463-1472.
[Pivetta 2006] Pivetta, L.A.; Dafre, A.L.; Zeni, G.; Rocha, J.B.; Farina, M. Acetaldehyde does not inhibit glutathione peroxidase and glutathione reductase from mouse liver in vitro (2006), Chem. Biol. Interact., 159, 196-204.
[Rachdan 2005] Rachdan, D.; Lou, M.F.; Harding, J.J. Glutathione reductase from human cataract lenses can be revived by reducing agents and by a molecular chaperone, alpha-crystallin (2005), Curr. Eye Res., 30, 919-925.
[Erat 2006] Erat, M.; Ciftci, M. Effect of melatonin on enzyme activities of glutathione reductase from human erythrocytes in vitro and from rat erythrocytes in vivo (2006), Eur. J. Pharmacol., 537, 59-63.
[Erat 2007] Erat, M.; Ciftci, M.; Gumustekin, K.; Gul, M. Effects of nicotine and vitamin E on glutathione reductase activity in some rat tissues in vivo and in vitro (2007), Eur. J. Pharmacol., 554, 92-97.
[Witte 2005] Witte, A.B.; Anestal, K.; Jerremalm, E.; Ehrsson, H.; Arner, E.S. Inhibition of thioredoxin reductase but not of glutathione reductase by the major classes of alkylating and platinum-containing anticancer compounds (2005), Free Radic. Biol. Med., 39, 696-703.
[Sahoo 2006] Sahoo, R.; Dutta, T.; Das, A.; Sinha Ray, S.; Sengupta, R.; Ghosh, S. Effect of nitrosative stress on Schizosaccharomyces pombe: inactivation of glutathione reductase by peroxynitrite (2006), Free Radic. Biol. Med., 40, 625-631.
[Bauer 2006] Bauer, H.; Fritz-Wolf, K.; Winzer, A.; Kuehner, S.; Little, S.; Yardley, V.; Vezin, H.; Palfey, B.; Schirmer, R.H.; Davioud-Charvet, E. A fluoro analogue of the menadione derivative 6-[2-(3-methyl)-1,4-naphthoquinolyl]hexanoic acid is a suicide substrate of glutathione reductase. Crystal structure of the alkylated human enzyme (2006), J. Am. Chem. Soc., 128, 10784-10794.
[Deponte 2005] Deponte, M.; Urig, S.; Arscott, L.D.; Fritz-Wolf, K.; Reau, R.; Herold-Mende, C.; Koncarevic, S.; Meyer, M.; Davioud-Charvet, E.; Ballou, D.P.; Williams, C.H.; Becker, K. Mechanistic studies on a novel, highly potent gold-phosphole inhibitor of human glutathione reductase (2005), J. Biol. Chem., 280, 20628-20637.
[Willmore 2007] Willmore, W.G.; Storey, K.B. Purification and properties of glutathione reductase from liver of the anoxia-tolerant turtle, Trachemys scripta elegans (2007), Mol. Cell. Biochem., 297, 139-149.
[Romero-Puertas 2006] Romero-Puertas, M.C.; Corpas, F.J.; Sandalio, L.M.; Leterrier, M.; Rodriguez-Serrano, M.; Del Rio, L.A.; Palma, J.M. Glutathione reductase from pea leaves: Response to abiotic stress and characterization of the peroxisomal isozyme (2006), New Phytol., 170, 43-52.
[Yannarelli 2007] Yannarelli, G.G.; Fernandez-Alvarez, A.J.; Santa-Cruz, D.M.; Tomaro, M.L. Glutathione reductase activity and isoforms in leaves and roots of wheat plants subjected to cadmium stress (2007), Phytochemistry, 68, 505-512.
[Yang 2006] Yang, M.S.; Chan, H.W.; Yu, L.C. Glutathione peroxidase and glutathione reductase activities are partially responsible for determining the susceptibility of cells to oxidative stress (2006), Toxicology, 226, 126-130.
[Hu 2007] Hu, Y.; Urig, S.; Koncarevic, S.; Wu, X.; Fischer, M.; Rahlfs, S.; Mersch-Sundermann, V.; Becker, K. Glutathione- and thioredoxin-related enzymes are modulated by sulfur-containing chemopreventive agents (2007), Biol. Chem., 388, 1069-1081.
[Yan 2007] Yan, H.; Harding, J.J.; Xing, K.; Lou, M.F. Revival of glutathione reductase in human cataractous and clear lens extracts by thioredoxin and thioredoxin reductase, in conjunction with alpha-crystallin or thioltransferase (2007), Curr. Eye Res., 32, 455-463.
[Bishop 2007] Bishop, G.M.; Dringen, R.; Robinson, S.R. Zinc stimulates the production of toxic reactive oxygen species (ROS) and inhibits glutathione reductase in astrocytes (2007), Free Radic. Biol. Med., 42, 1222-1230.
[Scott 2008] Scott, D.; Toney, M.; Muzikar, M. Harnessing the mechanism of glutathione reductase for synthesis of active site bound metallic nanoparticles and electrical connection to electrodes (2008), J. Am. Chem. Soc., 130, 865-874.
[Prasad 2008] Prasad, C.V.; Kodliwadmath, M.V.; Kodliwadmath, G.B. Erythrocyte glutathione peroxidase, glutathione reductase activities and blood glutathione content in leprosy (2008), J. Infect., 56, 469-473.
[Friebolin 2008] Friebolin, W.; Jannack, B.; Wenzel, N.; Furrer, J.; Oeser, T.; Sanchez, C.P.; Lanzer, M.; Yardley, V.; Becker, K.; Davioud-Charvet, E. Antimalarial dual drugs based on potent inhibitors of glutathione reductase from Plasmodium falciparum (2008), J. Med. Chem., 51, 1260-1277.
[Morin 2008] Morin, C.; Besset, T.; Moutet, J.C.; Fayolle, M.; Brueckner, M.; Limosin, D.; Becker, K.; Davioud-Charvet, E. The aza-analogues of 1,4-naphthoquinones are potent substrates and inhibitors of plasmodial thioredoxin and glutathione reductases and of human erythrocyte glutathione reductase (2008), Org. Biomol. Chem., 6, 2731-2742.
[Bashir 2007] Bashir, K.; Nagasaka, S.; Itai, R.N.; Kobayashi, T.; Takahashi, M.; Nakanishi, H.; Mori, S.; Nishizawa, N.K. Expression and enzyme activity of glutathione reductase is upregulated by Fe-deficiency in graminaceous plants (2007), Plant Mol. Biol., 65, 277-284.
[Angelucci 2008] Angelucci, F.; Miele, A.E.; Boumis, G.; Dimastrogiovanni, D.; Brunori, M.; Bellelli, A. Glutathione reductase and thioredoxin reductase at the crossroad: the structure of Schistosoma mansoni thioredoxin glutathione reductase (2008), Proteins, 72, 936-945.
[Yu 2007] Yu, J.; Zhou, C. Crystal structure of glutathione reductase Glr1 from the yeast Saccharomyces cerevisiae (2007), Proteins Struct. Funct. Bioinform., 68, 972-979.
[Gunaratnam 2008] Gunaratnam, M.; Grant, M.H. Cr(VI) inhibits DNA, RNA and protein syntheses in hepatocytes: involvement of glutathione reductase, reduced glutathione and DT-diaphorase (2008), Toxicol. In Vitro, 22, 879-886.
[Arning 2008] Arning, J.; Dringen, R.; Schmidt, M.; Thiessen, A.; Stolte, S.; Matzke, M.; Bottin-Weber, U.; Caesar-Geertz, B.; Jastorff, B.; Ranke, J. Structure-activity relationships for the impact of selected isothiazol-3-one biocides on glutathione metabolism and glutathione reductase of the human liver cell line Hep G2 (2008), Toxicology, 246, 203-212.
[Erat 2008] Erat, M.; Ozturk, L.; Casano, L.M.; Demir, Y. Effect of polyamines on glutathione reductase activity in spinach (2008), Z. Naturforsch. C, 63, 260-266.
[Burritt 2008] Burritt, D.J. The polycyclic aromatic hydrocarbon phenanthrene causes oxidative stress and alters polyamine metabolism in the aquatic liverwort Riccia fluitans L (2008), Plant Cell Environ., 31, 1416-1431.
[Park 2009] Park, U.H.; Han, H.S.; Um, E.; An, X.H.; Kim, E.J.; Um, S.J. Redox regulation of transcriptional activity of retinoic acid receptor by thioredoxin glutathione reductase (TGR) (2009), Biochem. Biophys. Res. Commun., 390, 241-246.
[Sentuerk 2008] Sentuerk, M.; Guelcin, I.; Ciftci, M.; Kuefrevioglu, O.I. Dantrolene inhibits human erythrocyte glutathione reductase (2008), Biol. Pharm. Bull., 31, 2036-2039.
[Sentuerk 2009] Sentuerk, M.; Talaz, O.; Ekinci, D.; Cavdar, H.; Kuefrevio?lu, O.I. In vitro inhibition of human erythrocyte glutathione reductase by some new organic nitrates (2009), Bioorg. Med. Chem. Lett., 19, 3661-3663.
[Cardoso 2008] Cardoso, L.; Ferreira, S.; Hermes-Lima, M. Reductive inactivation of yeast glutathione reductase by Fe(II) and NADPH (2008), Comp. Biochem. Physiol. A, 151, 313-321.
[Tarrio 2008] Tarrio, N.; Garcia-Leiro, A.; Cerdan, M.E.; Gonzalez-Siso, M.I. The role of glutathione reductase in the interplay between oxidative stress response and turnover of cytosolic NADPH in Kluyveromyces lactis (2008), FEMS Yeast Res., 8, 597-606.
[Chen 2009] Chen, C.J.; Huang, C.Y.; Huang, J.K.; Lin, C.Y.; Lin, C.T. Cloning, expression, and purification of a functional glutathione reductase from sweet potato (Ipomoea batatas [L.] Lam): Kinetic studies and characterization (2009), J. Agric. Food Chem., 57, 4403-4408.
[Senturk 2008] Senturk, M.; Kufrevioglu, O.I.; Ciftci, M. Effects of some antibiotics on human erythrocyte glutathione reductase: an in vitro study (2008), J. Enzyme Inhib. Med. Chem., 23, 144-148.
[Senturk 2009] Senturk, M.; Irfan Kufrevioglu, O.; Ciftci, M. Effects of some analgesic anaesthetic drugs on human erythrocyte glutathione reductase: an in vitro study (2009), J. Enzyme Inhib. Med. Chem., 24, 420-424.
[Sharma 2009] Sharma, M.; Khanna, S.; Bulusu, G.; Mitra, A. Comparative modeling of thioredoxin glutathione reductase from Schistosoma mansoni: a multifunctional target for antischistosomal therapy (2009), J. Mol. Graph. Model., 27, 665-675.
[Iribarne 2009] Iribarne, F.; Paulino, M.; Aguilera, S.; Tapia, O. Assaying phenothiazine derivatives as trypanothione reductase and glutathione reductase inhibitors by theoretical docking and Molecular Dynamics studies (2009), J. Mol. Graph. Model., 28, 371-381.
[Hong 2009] Hong, C.Y.; Chao, Y.Y.; Yang, M.Y.; Cho, S.C.; Huei Kao, C. Na+ but not Cl- or osmotic stress is involved in NaCl-induced expression of glutathione reductase in roots of rice seedlings (2009), J. Plant Physiol., 166, 1598-1606.
[Abd Ellah 2008] Abd Ellah, M.R.; Okada, K.; Goryo, M.; Kobayashi, S.; Oishi, A.; Yasuda, J. Total glutathione and glutathione reductase in bovine erythrocytes and liver biopsy (2008), J. Vet. Med. Sci., 70, 861-864.
[Franco 2008] Franco, J.L.; Posser, T.; Mattos, J.J.; Sanchez-Chardi, A.; Trevisan, R.; Oliveira, C.S.; Carvalho, P.S.; Leal, R.B.; Marques, M.R.; Bainy, A.C.; Dafre, A.L. Biochemical alterations in juvenile carp (Cyprinus carpio) exposed to zinc: glutathione reductase as a target (2008), Mar. Environ. Res., 66, 88-89.
[Rousar 2010] Rousar, T.; Parik, P.; Kucera, O.; Bartos, M.; Cervinkova, Z. Glutathione reductase is inhibited by acetaminophen-glutathione conjugate in vitro (2010), Physiol. Res., 59, 225-232.
[Hünken 2008] Hünken, M.; Harder, J.; Kirst, G.O. Epiphytic bacteria on the Antarctic ice diatom Amphiprora kufferathii Manguin cleave hydrogen peroxide produced during algal photosynthesis (2008), Plant Biol., 10, 519-526.
[Ding 2009] Ding, S.; Lu, Q.; Zhang, Y.; Yang, Z.; Wen, X.; Zhang, L.; Lu, C. Enhanced sensitivity to oxidative stress in transgenic tobacco plants with decreased glutathione reductase activity leads to a decrease in ascorbate pool and ascorbate redox state (2009), Plant Mol. Biol., 69, 577-592.
[Kertulis-Tartar 2009] Kertulis-Tartar, G.M.; Rathinasabapathi, B.; Ma, L.Q. Characterization of glutathione reductase and catalase in the fronds of two Pteris ferns upon arsenic exposure (2009), Plant Physiol. Biochem., 47, 960-965.
[Marty 2009] Marty, L.; Siala, W.; Schwarzlaender, M.; Fricker, M.D.; Wirtz, M.; Sweetlove, L.J.; Meyer, Y.; Meyer, A.J.; Reichheld, J.P.; Hell, R. The NADPH-dependent thioredoxin system constitutes a functional backup for cytosolic glutathione reductase in Arabidopsis (2009), Proc. Natl. Acad. Sci. USA, 106, 9109-9114.
[Tandogan 2010a] Tandogan, B.; Ulusu, N.N. Purification and kinetics of bovine kidney cortex glutathione reductase (2010), Protein Pept. Lett., 17, 667-674.
[Arias 2010] Arias, D.G.; Marquez, V.E.; Beccaria, A.J.; Guerrero, S.A.; Iglesias, A.A. Purification and characterization of a glutathione reductase from Phaeodactylum tricornutum (2010), Protist, 161, 91-101.
[Zhao 2009a] Zhao, Y.; Seefeldt, T.; Chen, W.; Wang, X.; Matthees, D.; Hu, Y.; Guan, X. Effects of glutathione reductase inhibition on cellular thiol redox state and related systems (2009), Arch. Biochem. Biophys., 485, 56-62.
[Grellier 2010] Grellier, P.; Maroziene, A.; Nivinskas, H.; Sarlauskas, J.; Aliverti, A.; Cenas, N. Antiplasmodial activity of quinones: roles of aziridinyl substituents and the inhibition of Plasmodium falciparum glutathione reductase (2010), Arch. Biochem. Biophys., 494, 32-39.
[Li 2010] Li, S.; Zhang, J.; Li, J.; Chen, D.; Matteucci, M.; Curd, J.; Duan, J.X. Inhibition of both thioredoxin reductase and glutathione reductase may contribute to the anticancer mechanism of TH-302 (2010), Biol. Trace Elem. Res., 136, 294-301.
[Zhao 2009b] Zhao, Y.; Seefeldt, T.; Chen, W.; Carlson, L.; Stoebner, A.; Hanson, S.; Foll, R.; Matthees, D.P.; Palakurthi, S.; Guan, X. Increase in thiol oxidative stress via glutathione reductase inhibition as a novel approach to enhance cancer sensitivity to X-ray irradiation (2009), Free Radic. Biol. Med., 47, 176-183.
[Tandogan 2010b] Tandogan, B.; Ulusu, N.N. Inhibition of purified bovine liver glutathione reductase with some metal ions (2010), J. Enzyme Inhib. Med. Chem., 25, 68-73.
[Liu 2009] Liu, X.; Sturla, S.J. Profiling patterns of glutathione reductase inhibition by the natural product illudin S and its acylfulvene analogues (2009), Mol. Biosyst., 5, 1013-1024.
[Can 2010] Can, B.; Kulaksiz Erkmen, G.; Dalmizrak, O.; Ogus, I.H.; Ozer, N. Purification and characterisation of rat kidney glutathione reductase (2010), Protein J., 29, 250-256.
[Tandogan 2011] Tandogan, B.; Guevenc, A.; Calis, I.; Ulusu, N.N. In vitro effects of compounds isolated from Sideritis brevibracteata on bovine kidney cortex glutathione reductase (2011), Acta Biochim. Pol., 58, 471-475.
[Yan 2013] Yan, J.; Ralston, M.M.; Meng, X.; Bongiovanni, K.D.; Jones, A.L.; Benndorf, R.; Nelin, L.D.; Joshua Frazier, W.; Rogers, L.K.; Smith, C.V.; Liu, Y. Glutathione reductase is essential for host defense against bacterial infection (2013), Free Radic. Biol. Med., 61C, 320-332.
[Karaman 2012] Karaman, M.; Akkemik, E.; Budak, H.; Ciftci, M. In vitro effects of some drugs on human erythrocyte glutathione reductase (2012), J. Enzyme Inhib. Med. Chem., 27, 18-23.
[Kim 2012] Kim, I.S.; Kim, Y.S.; Yoon, H.S. Glutathione reductase from Oryza sativa increases acquired tolerance to abiotic stresses in a genetically modified Saccharomyces cerevisiae strain (2012), J. Microbiol. Biotechnol., 22, 1557-1567.
[Arora 2013] Arora, K.; Ahmad, R.; Srivastava, A. Purification and characterization of glutathione reductase (E.C. 1.8.1.7) from bovine filarial worms Setaria cervi (2013), J. Parasit. Dis., 37, 94-104.
[Wu 2013] Wu, T.M.; Lin, W.R.; Kao, Y.T.; Hsu, Y.T.; Yeh, C.H.; Hong, C.Y.; Kao, C.H. Identification and characterization of a novel chloroplast/mitochondria co-localized glutathione reductase 3 involved in salt stress response in rice (2013), Plant Mol. Biol., 83, 379-390.
[Gill 2013] Gill, S.S.; Anjum, N.A.; Hasanuzzaman, M.; Gill, R.; Trivedi, D.K.; Ahmad, I.; Pereira, E.; Tuteja, N. Glutathione and glutathione reductase: a boon in disguise for plant abiotic stress defense operations (2013), Plant Physiol. Biochem., 70, 204-212.
[Mhamdi 2010] Mhamdi, A.; Hager, J.; Chaouch, S.; Queval, G.; Han, Y.; Taconnat, L.; Saindrenan, P.; Gouia, H.; Issakidis-Bourguet, E.; Renou, J.P.; Noctor, G. Arabidopsis GLUTATHIONE REDUCTASE1 plays a crucial role in leaf responses to intracellular hydrogen peroxide and in ensuring appropriate gene expression through both salicylic acid and jasmonic acid signaling pathways (2010), Plant Physiol., 153, 1144-1160.
[Garcia-Leiro 2010] Garcia-Leiro, A.; Cerdan, M.E.; Gonzalez-Siso, M.I. A functional analysis of Kluyveromyces lactis glutathione reductase (2010), Yeast, 27, 431-441.
[Garnik 2016] Garnik, E.Y.; Belkov, V.I.; Tarasenko, V.I.; Korzun, M.A.; Konstantinov, Y.M. Glutathione reductase gene expression depends on chloroplast signals in Arabidopsis thaliana (2016), Biochemistry (Moscow), 81, 364-372 .
[Ding 2016] Ding, S.; Jiang, R.; Lu, Q.; Wen, X.; Lu, C. Glutathione reductase 2 maintains the function of photosystem II in Arabidopsis under excess light (2016), Biochim. Biophys. Acta, 1857, 665-677 .
[Plancarte 2017] Plancarte, A.; Nava, G.; Munguia, J.A. A new thioredoxin reductase with additional glutathione reductase activity in Haemonchus contortus (2017), Exp. Parasitol., 177, 82-92 .
[Lueersen 2013] Lueersen, K.; Stegehake, D.; Daniel, J.; Drescher, M.; Ajonina, I.; Ajonina, C.; Hertel, P.; Woltersdorf, C.; Liebau, E. The glutathione reductase GSR-1 determines stress tolerance and longevity in Caenorhabditis elegans (2013), PLoS ONE, 8, e60731 .
[Gonul Baltaci 2018] Gonul Baltaci, N.; Guler, C.; Ceylan, H.; Kalin, S.N.; Adem, S.; Kocpinar, E.F.; Erdogan, O.; Budak, H. In vitro and in vivo effects of iron on the expression and activity of glucose 6-phosphate dehydrogenase, 6-phosphogluconate dehydrogenase, and glutathione reductase in rat spleen (2018), J. Biochem. Mol. Toxicol., 2018, e22229 .
[Horn 2018] Horn, T.; Bettray, W.; Slusarenko, A.; Gruhlke, M. S-Allylmercaptoglutathione is a substrate for glutathione reductase (E.C. 1.8.1.7) from yeast (Saccharomyces cerevisiae) (2018), Antioxidants (Basel), 7, 86 .
[Gholampour-Faroji 2019] Gholampour-Faroji, N.; Farazmand, R.; Hemmat, J.; Haddad-Mashadrizeh, A. Modeling, stability and the activity assessment of glutathione reductase from Streptococcus thermophilus insights from the in-silico simulation study (2019), Comput. Biol. Chem., 83, 107121 .
[Harasgama 2020] Harasgama, J.C.; Kasthuriarachchi, T.D.W.; Kwon, H.; Wan, Q.; Lee, J. Molecular and functional characterization of a mitochondrial glutathione reductase homolog from redlip mullet (Liza haematocheila) Disclosing its antioxidant properties in the fish immune response mechanism (2020), Dev. Comp. Immunol., 113, 103785 .
[VuThi 2019] VuThi, H.; Jang, S.H.; Lee, C. Cloning and characterization of a thermostable glutathione reductase from a psychrophilic Arctic bacterium Sphingomonas sp. (2019), FEMS Microbiol. Lett., 366, fnz218 .
[Venancio-Brochi 2021] Venancio-Brochi, J.C.; Pereira, L.M.; Calil, F.A.; Teixeira, O.; Baroni, L.; Abreu-Filho, P.G.; Braga, G.U.L.; Nonato, M.C.; Yatsuda, A.P. Glutathione reductase A cytoplasmic antioxidant enzyme and a potential target for phenothiazinium dyes in Neospora caninum (2021), Int. J. Biol. Macromol., 187, 964-975 .
[Wang 2020] Wang, Y.; Wang, Q.; Hou, Y. A new cold-adapted and salt-tolerant glutathione reductase from antarctic psychrophilic bacterium Psychrobacter sp. and its resistance to oxidation (2020), Int. J. Mol. Sci., 21, 420 .
[Dalmizrak 2018] Dalmizrak, O.; Terali, K.; Abdullah, R.K.; Ozer, N. Mechanistic and structural insights into the in vitro inhibitory action of hypericin on glutathione reductase purified from bakers yeast (2018), J. Biochem. Mol. Toxicol., 32, e22051 .
[Hoffmann 2017] Hoffmann, C.; Dietrich, M.; Herrmann, A.K.; Schacht, T.; Albrecht, P.; Methner, A. Dimethyl fumarate induces glutathione recycling by upregulation of glutathione reductase (2017), Oxid. Med. Cell. Longev., 2017, 6093903 .
[Liu 2020] Liu, H.J.; Wang, X.; Yang, Z.L.; Ren, L.L.; Qian, T.T. Identification and biochemical characterization of the glutathione reductase family from Populus trichocarpa (2020), Plant Sci., 294, 110459 .